MNXR169844: reaction in the MetaNetX namespace

Reaction: reduced [flavodoxin] (MNXM1090175) + O2 (MNXM735438) + L-arginine (MNXM739527) = oxidized [flavodoxin] (MNXM1090176) + N(omega)-hydroxy-L-arginine (MNXM1371096) + H2O (WATER)
Not balanced or not checked.
Compounds:
- reduced [flavodoxin] (MNXM1090175; rheaG:10622)
- O2 (MNXM735438; chebi:15379), O2, charge 0, SMILES O=O
- L-arginine (MNXM739527; chebi:32682), C6H15N4O2, charge 1, SMILES NC(=[NH2+])NCCC[C@H]([NH3+])C(=O)[O-]
- oxidized [flavodoxin] (MNXM1090176; rheaG:10623)
- N(omega)-hydroxy-L-arginine (MNXM1371096; chebi:60107), C6H15N4O3, charge 1, SMILES [NH2+]=C(NO)NCCC[C@H]([NH3+])C(=O)[O-]
- H2O (WATER; mnx:WATER), H2O, charge 0, SMILES [H]O[H]

The same reaction in each source database:
- Rhea 52328: reduced [flavodoxin] + L-arginine + O2 = N(omega)-hydroxy-L-arginine + oxidized [flavodoxin] + H2O + H(+)
